Pathway: IMP biosynthesis via de novo pathway
Organism: Desulfitobacterium hafniense (strain DSM 10664 / DCB-2)

Class: Purine metabolism

Sub-pathway: 5-amino-1-(5-phospho-D-ribosyl)imidazole from N(2)-formyl-N(1)-(5-phospho-D-ribosyl)glycinamide
Step 2 of 2: Phosphoribosylformylglycinamidine cyclo-ligase, gene purM (Dhaf_1476), UniProt B8FP03, EC 6.3.3.1
  2-formamido-N(1)-(5-O-phospho-beta-D-ribosyl)acetamidine + ATP = 5-amino-1-(5-phospho-beta-D-ribosyl)imidazole + ADP + phosphate + H(+) [RHEA:23032]
  Location: Cytoplasm
  Evidence for the pathway: by sequence model

Sub-pathway: 5-amino-1-(5-phospho-D-ribosyl)imidazole-4-carboxamide from 5-amino-1-(5-phospho-D-ribosyl)imidazole-4-carboxylate
Step 1 of 2: Phosphoribosylaminoimidazole-succinocarboxamide synthase, gene purC (Dhaf_1474), UniProt B8FP01, EC 6.3.2.6
  5-amino-1-(5-phospho-D-ribosyl)imidazole-4-carboxylate + L-aspartate + ATP = (2S)-2-[5-amino-1-(5-phospho-beta-D-ribosyl)imidazole-4-carboxamido]succinate + ADP + phosphate + 2 H(+) [RHEA:22628]
  Evidence for the pathway: by sequence model

Sub-pathway: 5-formamido-1-(5-phospho-D-ribosyl)imidazole-4-carboxamide from 5-amino-1-(5-phospho-D-ribosyl)imidazole-4-carboxamide (10-formyl THF route)
Step 1 of 1: Bifunctional purine biosynthesis protein PurH, gene purH (Dhaf_1478), UniProt B8FP05, EC 2.1.2.3, 3.5.4.10
  (6R)-10-formyltetrahydrofolate + 5-amino-1-(5-phospho-beta-D-ribosyl)imidazole-4-carboxamide = 5-formamido-1-(5-phospho-D-ribosyl)imidazole-4-carboxamide + (6S)-5,6,7,8-tetrahydrofolate [RHEA:22192]
  IMP + H2O = 5-formamido-1-(5-phospho-D-ribosyl)imidazole-4-carboxamide [RHEA:18445]
  Evidence for the pathway: by sequence model

Sub-pathway: IMP from 5-formamido-1-(5-phospho-D-ribosyl)imidazole-4-carboxamide
Step 1 of 1: Bifunctional purine biosynthesis protein PurH, gene purH (Dhaf_1478), UniProt B8FP05, EC 2.1.2.3, 3.5.4.10
  (6R)-10-formyltetrahydrofolate + 5-amino-1-(5-phospho-beta-D-ribosyl)imidazole-4-carboxamide = 5-formamido-1-(5-phospho-D-ribosyl)imidazole-4-carboxamide + (6S)-5,6,7,8-tetrahydrofolate [RHEA:22192]
  IMP + H2O = 5-formamido-1-(5-phospho-D-ribosyl)imidazole-4-carboxamide [RHEA:18445]
  Evidence for the pathway: by sequence model
